Organism: Bacillus subtilis 168
Source: SubtiWiki

Genes in order:
1. znuA (BSU_02850): ABC transporter for zinc (binding protein)
2. znuC (BSU_02860): ABC transporter for zinc (ATP-binding protein)
3. znuB (BSU_02870): ABC transporter for zinc (permease)

Sigma factor: sigA
Repressed by: zur

Operon: znuA to znuB operon
